Organism: Photorhabdus luminescens subsp. laumondii TTO1
Source: RegPrecise 3
Regulator type: Transcription factor
Regulation mode: activator (repressor)
Size: 27 genes in 12 operons
Method: comparative genomics reconstruction; positions are relative to the first gene's start codon

Regulated operons:
Operon icdA
  Site: GCTGAATCGGTTAAGT at -184 (score 4.9)
  icdA (plu2801): Isocitrate dehydrogenase [NADP] (EC 1.1.1.42)
Operon fruK
  Site: ACTGAAACGATTCAAT at -88 (score 4.8)
  fruK (plu2858): 1-phosphofructokinase (EC 2.7.1.56)
Operon fruB-fruA
  Site: GTTGAAACGTTTCAGT at -104 (score 5.3)
  fruB (plu1992): Fructose-specific phosphocarrier protein HPr (EC 2.7.1.69) / PTS system, fructose-specific IIA component (EC 2.7.1.69)
  fruA (plu1993): PTS system, fructose-specific IIB component (EC 2.7.1.69) / PTS system, fructose-specific IIC component (EC 2.7.1.69)
Operon pfkA
  Site: GTTGAATCAATTCAGC at -141 (score 5.1)
  pfkA (plu4774): 6-phosphofructokinase (EC 2.7.1.11)
Operon pykF
  Site: GTTGAATGGTTTCAGC at -344 (score 5.1)
  pykF (plu2613): Pyruvate kinase (EC 2.7.1.40)
Operon ppsA
  Site: GGTTGATCGATTCACC at -114 (score 4.4)
  ppsA (plu2628): Phosphoenolpyruvate synthase (EC 2.7.9.2)
Operon epd-pgk-fbaA
  Site: GCTGAATCGTTTCATT at -139 (score 5.2)
  epd (plu0955): D-erythrose-4-phosphate dehydrogenase (EC 1.2.1.72)
  pgk (plu0956): Phosphoglycerate kinase (EC 2.7.2.3)
  fbaA (plu0957): Fructose-bisphosphate aldolase class II (EC 4.1.2.13)
Operon crp
  Site: GCTGAAACAATACAAG at -241 (score 4.2)
  crp (plu0395): Catabolite gene activator (cAMP receptor protein), CRP family
Operon adhE
  Site: GCTGAAAGGAATCAGC at -162 (score 4.5)
  adhE (plu2496): Alcohol dehydrogenase (EC 1.1.1.1); Acetaldehyde dehydrogenase (EC 1.2.1.10)
Operon nuoA-nuoB-nuoD-nuoE-nuoF-nuoG-nuoH-nuoI-nuoJ-nuoK-nuoL-nuoM-nuoN
  Site: ACTGACACGTTTTAGC at -254 (score 4.3)
  nuoA (plu3089): NADH dehydrogenase I chain A
  nuoB (plu3088): NADH dehydrogenase I chain B
  nuoD (plu3087): NADH dehydrogenase I chain C,D
  nuoE (plu3086): NADH dehydrogenase I chain E
  nuoF (plu3085): NADH dehydrogenase I chain F
  nuoG (plu3084): NADH dehydrogenase I chain G
  nuoH (plu3083): NADH dehydrogenase I chain H
  nuoI (plu3082): NADH dehydrogenase I chain I
  nuoJ (plu3081): NADH dehydrogenase I chain J
  nuoK (plu3080): NADH dehydrogenase I chain K
  nuoL (plu3079): NADH dehydrogenase I chain L
  nuoM (plu3078): NADH dehydrogenase I chain M
  nuoN (plu3077): NADH dehydrogenase I chain N
Operon tpiA
  Site: ATTGAACCGATTAAGC at -176 (score 4.2)
  tpiA (plu4772): Triosephosphate isomerase (EC 5.3.1.1)
Operon gapA
  Site: ATTGACACGATTCCGC at -88 (score 3.7)
  gapA (plu2558): NAD-dependent glyceraldehyde-3-phosphate dehydrogenase (EC 1.2.1.12)

Regulon: FruR regulon
Biological process: Central carbohydrate metabolism
Effector: Fructose-1-phosphate; Fructose-1,6-diphosphate
Regulator family: LacI
Regulator locus tag: plu3664
Regulog: FruR - Enterobacteriales
